A KEGG ortholog group

Functional classification
- KEGG Orthology (KO) > Brite Hierarchies > Protein families: signaling and cellular processes > Transporters
- Transporters > ABC transporters, prokaryotic type > Saccharide, polyol, and lipid transporters > Arabinooligosaccharide transporter

Name of this ortholog: arabinooligosaccharide transport system permease protein
KEGG ortholog K25064
Symbol: abnJ

Cross-references
- COG: COG0395
- TC: 3.A.1.1.57

References
- Shulami S et al. The L-Arabinan utilization system of Geobacillus stearothermophilus. J Bacteriol 193:2838-50 (2011) doi:10.1128/JB.00222-11
